23S rRNA (guanosine(2251)-2'-O)-methyltransferase
Rhea reaction RHEA:24140

Enzyme classification: EC 2.1.1.185, 23S rRNA (guanosine(2251)-2'-O)-methyltransferase
Equation: guanosine(2251) in 23S rRNA + S-adenosyl-L-methionine = 2'-O-methylguanosine(2251) in 23S rRNA + S-adenosyl-L-homocysteine + H(+)
Left side:
- guanosine(2251) in 23S rRNA: GENERIC:10239; reactive part GMP residue (CHEBI:74269, position 2251)
- S-adenosyl-L-methionine [S-adenosyl-L-methionine zwitterion]: CHEBI:59789; formula C15H23N6O5S, charge 1; SMILES C[S+](CC[C@H]([NH3+])C(=O)[O-])C[C@H]1O[C@@H](n2cnc3c(N)ncnc32)[C@H](O)[C@@H]1O
Right side:
- 2'-O-methylguanosine(2251) in 23S rRNA: GENERIC:10241; reactive part 2'-O-methylguanosine 5'-phosphate residue (CHEBI:74445, position 2251)
- S-adenosyl-L-homocysteine [S-adenosyl-L-homocysteine zwitterion]: CHEBI:57856; formula C14H20N6O5S, charge 0; SMILES Nc1ncnc2c1ncn2[C@@H]1O[C@H](CSCC[C@H]([NH3+])C(=O)[O-])[C@@H](O)[C@H]1O
- H(+) [hydron]: CHEBI:15378; formula H, charge 1; SMILES [H+]
Reaction SMILES (left to right): *O[C@H]1[C@@H](O)[C@H](N2C=NC3=C2N=C(N)NC3=O)O[C@@H]1COP(*)(=O)[O-].C[S+](CC[C@H]([NH3+])C(=O)[O-])C[C@H]1O[C@@H](N2C=NC3=C2N=CN=C3N)[C@H](O)[C@@H]1O>>*O[C@H]1[C@@H](OC)[C@H](N2C=NC3=C2N=C(N)NC3=O)O[C@@H]1COP(*)(=O)[O-].NC1=NC=NC2=C1N=CN2[C@@H]1O[C@H](CSCC[C@H]([NH3+])C(=O)[O-])[C@@H](O)[C@H]1O.[H+]
Status: approved, chemically balanced.
Gene Ontology function: GO:0062105 RNA 2'-O-methyltransferase activity
Cross-references: EcoCyc RXN-11588; MetaCyc RXN-11588
Comment: E. coli numbering for 23S rRNA
Specific form of: a ribonucleotide in rRNA + S-adenosyl-L-methionine = a 2'-O-methylribonucleotide in rRNA + S-adenosyl-L-homocysteine + H(+) (RHEA:48628)

Enzymes curated in Swiss-Prot (37 proteins, 37 organisms):
- Escherichia coli (strain K12): rlmB, 23S rRNA (guanosine-2'-O-)-methyltransferase RlmB (P63177; experimental; PMID:11698387)
- Acinetobacter baylyi (strain ATCC 33305 / BD413 / ADP1): rlmB, 23S rRNA (guanosine-2'-O-)-methyltransferase RlmB (Q6FF50; by sequence model)
- Blochmanniella floridana: rlmB, 23S rRNA (guanosine-2'-O-)-methyltransferase RlmB (Q7VQP0; by sequence model)
- Bordetella bronchiseptica (strain ATCC BAA-588 / NCTC 13252 / RB50) (Alcaligenes bronchisepticus): rlmB, 23S rRNA (guanosine-2'-O-)-methyltransferase RlmB (Q7WKX5; by sequence model)
- Bordetella parapertussis (strain 12822 / ATCC BAA-587 / NCTC 13253): rlmB, 23S rRNA (guanosine-2'-O-)-methyltransferase RlmB (Q7W7I7; by sequence model)
- Bordetella pertussis (strain Tohama I / ATCC BAA-589 / NCTC 13251): rlmB, 23S rRNA (guanosine-2'-O-)-methyltransferase RlmB (Q7VTK4; by sequence model)
- Burkholderia sp: rlmB, 23S rRNA (guanosine-2'-O-)-methyltransferase RlmB (Q9RED7; by sequence model)
- Chromobacterium violaceum (strain ATCC 12472 / DSM 30191 / JCM 1249 / CCUG 213 / NBRC 12614 / NCIMB 9131 / NCTC 9757 / MK): rlmB, 23S rRNA (guanosine-2'-O-)-methyltransferase RlmB (Q7NYX3; by sequence model)
- Coxiella burnetii (strain RSA 493 / Nine Mile phase I): rlmB, 23S rRNA (guanosine-2'-O-)-methyltransferase RlmB (Q83CW6; by sequence model)
- Escherichia coli O157:H7: rlmB, 23S rRNA (guanosine-2'-O-)-methyltransferase RlmB (P63179; by sequence model)
- Escherichia coli O6:H1 (strain CFT073 / ATCC 700928 / UPEC): rlmB, 23S rRNA (guanosine-2'-O-)-methyltransferase RlmB (P63178; by sequence model)
- Haemophilus ducreyi (strain 35000HP / ATCC 700724): rlmB, 23S rRNA (guanosine-2'-O-)-methyltransferase RlmB (Q7VP36; by sequence model)
- Haemophilus influenzae (strain ATCC 51907 / DSM 11121 / KW20 / Rd): rlmB, 23S rRNA (guanosine-2'-O-)-methyltransferase RlmB (P44906; by sequence model)
- Neisseria meningitidis serogroup A / serotype 4A (strain DSM 15465 / Z2491): rlmB, 23S rRNA (guanosine-2'-O-)-methyltransferase RlmB (Q9JUU8; by sequence model)
- Neisseria meningitidis serogroup B (strain ATCC BAA-335 / MC58): rlmB, 23S rRNA (guanosine-2'-O-)-methyltransferase RlmB (Q9JZR3; by sequence model)
- Nitrosomonas europaea (strain ATCC 19718 / CIP 103999 / KCTC 2705 / NBRC 14298): rlmB, 23S rRNA (guanosine-2'-O-)-methyltransferase RlmB (Q82XD1; by sequence model)
- Pasteurella multocida (strain Pm70): rlmB, 23S rRNA (guanosine-2'-O-)-methyltransferase RlmB (Q9CJP3; by sequence model)
- Pectobacterium atrosepticum (strain SCRI 1043 / ATCC BAA-672) (Erwinia carotovora subsp. atroseptica): rlmB, 23S rRNA (guanosine-2'-O-)-methyltransferase RlmB (Q6D127; by sequence model)
- Photobacterium profundum (strain SS9): rlmB, 23S rRNA (guanosine-2'-O-)-methyltransferase RlmB (Q6LM40; by sequence model)
- Photorhabdus laumondii subsp. laumondii (strain DSM 15139 / CIP 105565 / TT01) (Photorhabdus luminescens subsp. laumondii): rlmB, 23S rRNA (guanosine-2'-O-)-methyltransferase RlmB (Q7MYU6; by sequence model)
- Pseudomonas aeruginosa (strain ATCC 15692 / DSM 22644 / CIP 104116 / JCM 14847 / LMG 12228 / 1C / PRS 101 / PAO1): rlmB, 23S rRNA (guanosine-2'-O-)-methyltransferase RlmB (Q9HUM8; by sequence model)
- Pseudomonas putida (strain ATCC 47054 / DSM 6125 / CFBP 8728 / NCIMB 11950 / KT2440): rlmB, 23S rRNA (guanosine-2'-O-)-methyltransferase RlmB (Q88DE7; by sequence model)
- Pseudomonas syringae pv. tomato (strain ATCC BAA-871 / DC3000): rlmB, 23S rRNA (guanosine-2'-O-)-methyltransferase RlmB (Q87VK2; by sequence model)
- Ralstonia nicotianae (strain ATCC BAA-1114 / GMI1000) (Ralstonia solanacearum): rlmB, 23S rRNA (guanosine-2'-O-)-methyltransferase RlmB (Q8Y016; by sequence model)
- Salmonella typhi: rlmB, 23S rRNA (guanosine-2'-O-)-methyltransferase RlmB (Q8Z182; by sequence model)
- Salmonella typhimurium (strain LT2 / SGSC1412 / ATCC 700720): rlmB, 23S rRNA (guanosine-2'-O-)-methyltransferase RlmB (Q8ZKA2; by sequence model)
- Shewanella oneidensis (strain ATCC 700550 / JCM 31522 / CIP 106686 / LMG 19005 / NCIMB 14063 / MR-1): rlmB, 23S rRNA (guanosine-2'-O-)-methyltransferase RlmB (Q8EAG8; by sequence model)
- Shigella flexneri: rlmB, 23S rRNA (guanosine-2'-O-)-methyltransferase RlmB (P63180; by sequence model)
- Vibrio cholerae serotype O1 (strain ATCC 39315 / El Tor Inaba N16961): rlmB, 23S rRNA (guanosine-2'-O-)-methyltransferase RlmB (Q9KNY2; by sequence model)
- Vibrio parahaemolyticus serotype O3:K6 (strain RIMD 2210633): rlmB, 23S rRNA (guanosine-2'-O-)-methyltransferase RlmB (Q87L11; by sequence model)
- Vibrio vulnificus (strain CMCP6): rlmB, 23S rRNA (guanosine-2'-O-)-methyltransferase RlmB (Q8DCT8; by sequence model)
- Vibrio vulnificus (strain YJ016): rlmB, 23S rRNA (guanosine-2'-O-)-methyltransferase RlmB (Q7MH13; by sequence model)
- Xanthomonas campestris pv. campestris (strain ATCC 33913 / DSM 3586 / NCPPB 528 / LMG 568 / P 25): rlmB, 23S rRNA (guanosine-2'-O-)-methyltransferase RlmB (Q8PAG5; by sequence model)
- Xanthomonas citri pv. citri (strain 306): rlmB, 23S rRNA (guanosine-2'-O-)-methyltransferase RlmB (Q8PM64; by sequence model)
- Xylella fastidiosa (strain 9a5c): rlmB, 23S rRNA (guanosine-2'-O-)-methyltransferase RlmB (Q9PC00; by sequence model)
- Xylella fastidiosa (strain Temecula1 / ATCC 700964): rlmB, 23S rRNA (guanosine-2'-O-)-methyltransferase RlmB (Q87D65; by sequence model)
- Yersinia pestis: rlmB, 23S rRNA (guanosine-2'-O-)-methyltransferase RlmB (Q8ZIV4; by sequence model)

Literature: PMID:11698387, PMID:12377117
